probable chemotaxis transducer (PA4520)

Organism: Pseudomonas aeruginosa PAO1
Location: Cytoplasmic Membrane
General function: signal transduction
Specific function: signal transducer activity